Equation: (2E,6E)-farnesyl phosphate + CTP = CDP + (2E,6E)-farnesyl diphosphate
Left side:
- (2E,6E)-farnesyl phosphate [(2E,6E)-farnesyl monophosphate(2−)]: CHEBI:88226; formula C15H25O4P, charge -2; SMILES CC(C)=CCC/C(C)=C/CC/C(C)=C/COP(=O)([O-])[O-]
- CTP [CTP(4−)]: CHEBI:37563; formula C9H12N3O14P3, charge -4; SMILES Nc1ccn([C@@H]2O[C@H](COP(=O)([O-])OP(=O)([O-])OP(=O)([O-])[O-])[C@@H](O)[C@H]2O)c(=O)n1
Right side:
- CDP [CDP(3−)]: CHEBI:58069; formula C9H12N3O11P2, charge -3; SMILES Nc1ccn([C@@H]2O[C@H](COP(=O)([O-])OP(=O)([O-])[O-])[C@@H](O)[C@H]2O)c(=O)n1
- (2E,6E)-farnesyl diphosphate [2-trans,6-trans-farnesyl diphosphate(3−)]: CHEBI:175763; formula C15H25O7P2, charge -3; SMILES CC(C)=CCC/C(C)=C/CC/C(C)=C/COP(=O)([O-])OP(=O)([O-])[O-]
Reaction SMILES (left to right): CC(C)=CCC/C(C)=C/CC/C(C)=C/COP(=O)([O-])[O-].NC1=NC(=O)N([C@@H]2O[C@H](COP(=O)([O-])OP(=O)([O-])OP(=O)([O-])[O-])[C@@H](O)[C@H]2O)C=C1>>NC1=NC(=O)N([C@@H]2O[C@H](COP(=O)([O-])OP(=O)([O-])[O-])[C@@H](O)[C@H]2O)C=C1.CC(C)=CCC/C(C)=C/CC/C(C)=C/COP(=O)([O-])OP(=O)([O-])[O-]
Status: approved, chemically balanced.

Literature: PMID:9606952, PMID:21395888

Enzyme classification: EC 2.7.4.32, farnesyl phosphate kinase
Cross-references: MetaCyc RXN-11626; KEGG R09850
Rhea entry RHEA:51684.
